EC 2.7.1.3: ketohexokinase (BRENDA) (part 2 of 2)

Protein in Bos taurus: studied in [Hers 1952, Parks 1957, Raushel 1977, Raushel 1973]
Reaction and mechanism in Bos taurus: ATP + D-fructose = ADP + D-fructose 1-phosphate (random kinetic mechanism with the formation of two dead-end complexes) [Raushel 1977]
Natural substrates and products in Bos taurus: ATP + D-fructose -> ADP + D-fructose 1-phosphate [Hers 1952, Raushel 1973]; ATP + D-fructose -> ADP + D-fructose 1-phosphate (D-fructose metabolism) [Parks 1957]; ATP + D-fructose <=> ADP + D-fructose 1-phosphate [Raushel 1977]
Substrates and products in Bos taurus: ATP + D-sorbose -> ? [Hers 1952]; ATP + D-fructose -> ADP + D-fructose 1-phosphate [Parks 1957]; not: UTP [Parks 1957]; not: ITP [Parks 1957]; ATP + 2,5-anhydro-D-glucitol <=> ? [Raushel 1977]; ATP + 2,5-anhydro-D-lyxitol <=> ? [Raushel 1977]; ATP + 2,5-anhydro-D-mannitol <=> ? [Raushel 1977]; ATP + 2,5-anhydro-D-mannose <=> ? [Raushel 1977]; ATP + 5-keto-D-fructose -> ? [Raushel 1977]; ATP + D-psicose <=> ? [Raushel 1977]; ATP + D-ribono-gamma-lactone <=> ? [Raushel 1977]; ATP + D-ribose <=> ? [Raushel 1977]; ATP + D-sedoheptulose <=> ? [Raushel 1977]; ATP + D-tagatose <=> ? [Raushel 1977]; ATP + D-xylose -> ADP + D-xylose 1-phosphate [Raushel 1977]; ATP + D-xylulose <=> ? [Raushel 1977]; ATP + L-galactoheptulose <=> ? [Raushel 1977]; ATP + L-ribulose <=> ? [Raushel 1977]; ATP + L-sorbose <=> ? [Raushel 1977]; ATP + mannoheptulose <=> ? [Raushel 1977]; the minimum molecule for substrate activity seems to be (2R)-2-hydroxymethyl-3,4-dihydroxytetrahydrofuran [Raushel 1977]; not: 5-thio-D-fructose [Raushel 1977]; ATP + 2,5-anhydro-D-glucitol -> ? [Raushel 1973]; ATP + 2,5-anhydro-D-lyxitol -> ? [Raushel 1973]; ATP + 2,5-anhydro-D-mannitol -> ? [Raushel 1973]; ATP + 2,5-anhydro-D-mannose -> ? [Raushel 1973]; ATP + D-fructose -> ADP + D-fructose 1-phosphate (specific for beta-furanose anomer) [Raushel 1973]; ATP + D-tagatose -> ? [Raushel 1973]; ATP + L-sorbose -> ? (specific for alpha anomer) [Raushel 1973]; not: 2,6-anhydro-D-glucitol [Raushel 1973]; specificity of fructokinase is for a tetrahydrofuran ring with beta-D-(or alpha-L-)configuration at position 2, L-configuration at position 3 and either D- or L-configuration at position 4 and 5 [Raushel 1973]; not: 2,6-anhydro-D-mannitol [Raushel 1973]
Metals and ions in Bos taurus: K+ (KCl activates) [Hers 1952]; K+ (potassium acetate) [Hers 1952]; Mg2+ (inactive in absence of Mg2+ or Mn2+) [Hers 1952]; Mn2+ (inactive in absence of Mg2+ or Mn2+) [Hers 1952]; Cs+ (absolute requirement for both monovalent and divalent cations, when Mg2+ fills the requirement for divalent cation, K+ and Rb+ are the most active monovalent cations, NH4+, Na+, Cs+ and Li+ are decreasingly active) [Parks 1957]; K+ (absolute requirement for both monovalent and divalent cations, when Mg2+ fills the requirement for divalent cation, K+ and Rb+ are the most active monovalent cations) [Parks 1957]; K+ (NH4+, Na+, Cs+ and Li+ are decreasingly active) [Parks 1957]; Li+ (absolute requirement for both monovalent and divalent cations, when Mg2+ fills the requirement for divalent cation, K+ and Rb+ are the most active monovalent cations, NH4+, Na+, Cs+ and Li+ are decreasingly active) [Parks 1957]; Mg2+ (absolute requirement for both monovalent and divalent cations, for optimal activity the concentration of Mg2+ must equal or exceed the concentration of ATP) [Parks 1957]; Na+ (absolute requirement for both monovalent and divalent cations, when Mg2+ fills the requirement for divalent cation, K+ and Rb+ are the most active monovalent cations, NH4+, Na+, Cs+ and Li+ are decreasingly active) [Parks 1957]; NH4+ (absolute requirement for both monovalent and divalent cations, when Mg2+ fills the requirement for divalent cation, K+ and Rb+ are the most active monovalent cations, NH4+, Na+, Cs+ and Li+ are decreasingly active) [Parks 1957]; Rb+ (absolute requirement for both monovalent and divalent cations, when Mg2+ fills the requirement for divalent cation, K+ and Rb+ are the most active monovalent cations, NH4+, Na+, Cs+ and Li+ are decreasingly active) [Parks 1957]; Cs+ (activates) [Raushel 1977]; K+ (Km: 15 mM) [Raushel 1977]; Na+ (activates) [Raushel 1977]; NH4+ (activates) [Raushel 1977]; Rb+ (activates) [Raushel 1977]; Tl+ (activates) [Raushel 1977]
Inhibitors (-) in Bos taurus: ADP (strong, noncompetitive) [Parks 1957]; ATP [Parks 1957]; 1-deoxy-D-fructose (dead-end inhibitor) [Raushel 1977]; 2,5-anhydro-D-glucitol [Raushel 1977]; 2,5-anhydro-D-lyxitol [Raushel 1977]; 2,5-anhydro-D-mannitol [Raushel 1977]; 2,5-anhydro-D-mannose [Raushel 1977]; 5-Thio-D-fructose (competitive to D-fructose) [Raushel 1977]; CrADP (dead-end inhibitor) [Raushel 1977]; CrATP (dead-end inhibitor) [Raushel 1977]; D-Fructose 1-phosphate (competitive against D-fructose, noncompetitive to MgATP2-) [Raushel 1977]; D-mannoheptulose [Raushel 1977]; D-psicose [Raushel 1977]; D-ribono-gamma-lactone [Raushel 1977]; D-ribose [Raushel 1977]; D-sedoheptulose [Raushel 1977]; D-tagatose [Raushel 1977]; D-xylulose [Raushel 1977]; L-galactoheptulose [Raushel 1977]; L-ribulose [Raushel 1977]; L-sorbose [Raushel 1977]; MgADP- (competitive to MgATP2-) [Raushel 1977]; 2,5-Anhydro-D-xylitol [Raushel 1973]
KM in Bos taurus: 0.5 mM for D-fructose [Hers 1952]; 0.1 mM for D-fructose (25°C, pH 7) [Raushel 1977]; 0.37 mM for L-ribulose (25°C, pH 7) [Raushel 1977]; 0.43 mM for L-sorbose (25°C, pH 7) [Raushel 1977]; 0.9 mM for D-tagatose (25°C, pH 7) [Raushel 1977]; 1 mM for 2,5-anhydro-D-mannose (25°C, pH 7) [Raushel 1977]; 1.2 mM for 5-keto-D-fructose (25°C, pH 7) [Raushel 1977]; 1.4 mM for D-xylose (25°C, pH 7) [Raushel 1977]; 1.6 mM for 2,5-anhydro-D-mannitol (25°C, pH 7) [Raushel 1977]; 1.8 mM for L-galacto-2-heptulose (25°C, pH 7, D-fructose 1-phosphate) [Raushel 1977]; 2.2 mM for D-sedoheptulose (25°C, pH 7) [Raushel 1977]; 2.9 mM for 2,5-anhydro-D-glucitol (25°C, pH 7) [Raushel 1977]; 10 mM for 2,5-anhydro-D-lyxitol (25°C, pH 7) [Raushel 1977]; 11 mM for D-psicose (25°C, pH 7) [Raushel 1977]; 58 mM for D-ribono-gamma-lactone (25°C, pH 7) [Raushel 1977]; 120 mM for D-mannoheptulose (25°C, pH 7) [Raushel 1977]; 142 mM for D-ribose (25°C, pH 7) [Raushel 1977]; 0.4 mM for L-sorbose (25°C, pH 7.5, MgATP2-: 4mM) [Raushel 1973]; 0.5 mM for D-fructose (25°C, pH 7.5, MgATP2-: 4mM) [Raushel 1973]; 0.9 mM for D-tagatose (25°C, pH 7.5, MgATP2-: 4mM) [Raushel 1973]; 1.5 mM for 2,5-anhydro-D-mannose (25°C, pH 7.5, MgATP2-: 4mM) [Raushel 1973]; 1.7 mM for 2,5-anhydro-D-mannitol (25°C, pH 7.5, MgATP2-2-: 4mM) [Raushel 1973]; 5.9 mM for 2,5-anhydro-D-glucitol (25°C, pH 7.5, MgATP2-2-: 4mM) [Raushel 1973]; 67 mM for 2,5-anhydro-D-lyxitol (25°C, pH 7.5, MgATP2-2-: 4mM) [Raushel 1973]
Specific activity in Bos taurus: 17 µmol/min/mg [Raushel 1977]
Source tissue in Bos taurus: liver [Hers 1952, Parks 1957, Raushel 1977, Raushel 1973]
Subunits in Bos taurus: dimer (2 * 29000 SDS-PAGE in the presence of dithiothreitol) [Raushel 1977]
Molecular weight in Bos taurus: 29000 Da (2 * 29000 SDS-PAGE in the presence of dithiothreitol) [Raushel 1977]; 56000 Da (gel filtration, ultracentrifugation) [Raushel 1977]
pH optimum in Bos taurus: 5.5-7.8 [Hers 1952, Parks 1957]; 7 (assay at) [Raushel 1977]
pH range in Bos taurus: 5.1-9.1 (pH 5.1: about 20% of activity maximum, pH 9.1: about 30% of activity maximum) [Hers 1952]
Temperature optimum in Bos taurus: 25 °C (assay at) [Raushel 1977]
pI in Bos taurus: 5.7 (isoelectric focusing, LKB (pH 3-10) ampholytes were used with 7.5% polyacrylamide gels) [Raushel 1977]

Protein in Rattus norvegicus: studied in [Cori 1951, Phillips 1985, Geigenberger 2004]; adult albino Wistar rats of both sexes [Giroix 2006]; Khk (Q02974) [Huard 2017]
Natural substrates and products in Rattus norvegicus: ATP + D-fructose -> ADP + D-fructose 1-phosphate (conversion of fructose to glucose in liver homogenates involves the intermediary formation of D-fructose 1-phosphate) [Cori 1951]; ATP + D-fructose -> ADP + D-fructose 1-phosphate [Phillips 1985]; ATP + D-fructose => ADP + D-fructose 1-phosphate [Geigenberger 2004]
Substrates and products in Rattus norvegicus: ATP + D-fructose -> ADP + D-fructose 1-phosphate [Cori 1951, Huard 2017]; ATP + D-sorbose -> ? [Cori 1951]; GTP + D-fructose -> ? [Phillips 1985]
Inhibitors (-) in Rattus norvegicus: not: glucose [Cori 1951]; ADP [Phillips 1985]; GDP [Phillips 1985]; the phosphorylation of D-fructose by ketohexokinase is resistant to inhibition by D-mannoheptulose [Giroix 2006]; 6-[(3S,4S)-3,4-dihydroxypyrrolidin-1-yl]-2-[(3S)-3-hydroxy-3-methylpyrrolidin-1-yl]-4-(trifluoromethyl)pyridine-3-carbonitrile (nonbasic moderately potent and highly selective ketohexokinase inhibitor with favorable ADME and safety profiles and good exposure in rats) [Huard 2017]; 7-[(3S)-3-hydroxy-3-methylpyrrolidin-1-yl]-5-(trifluoromethyl)-1H-pyrrolo[3,2-b]pyridine-6-carbonitrile [Huard 2017]
IC50 in Rattus norvegicus: 0.00064 mM for 7-[(3S)-3-hydroxy-3-methylpyrrolidin-1-yl]-5-(trifluoromethyl)-1H-pyrrolo[3,2-b]pyridine-6-carbonitrile (23°C, pH 7.4) [Huard 2017]
KM in Rattus norvegicus: 0.56 mM for D-fructose (pH 7.4, cosubstrate GTP) [Phillips 1985]; 0.83 mM for D-fructose (pH 7.4, + ATP) [Phillips 1985]; 1.43 mM for ATP (pH 7.4) [Phillips 1985]; 1.53 mM for GTP (pH 7.4) [Phillips 1985]
Specific activity in Rattus norvegicus: enzyme activities in transgenic plants of Solanum tuberosum [Geigenberger 2004]; 0.00014 µmol/min/mg (in B and non-B cells. The reaction velocity is recorded in the presence of D-fructose (1.0 mM) and K+ in heated homogenate, it is expressed relative to protein content.) [Giroix 2006]; 0.000158 µmol/min/mg (in parotid gland. The reaction velocity is recorded in the presence of D-fructose (1.0 mM) and K+ in heated homogenate, it is expressed relative to protein content.) [Giroix 2006]; 0.00046 µmol/min/mg (in islets. The reaction velocity is recorded in the presence of D-fructose (1.0 mM) and K+ in heated homogenate, it is expressed relative to protein content.) [Giroix 2006]; 0.00082 µmol/min/mg (in pancreas. The reaction velocity is recorded in the presence of D-fructose (1.0 mM) and K+ in heated homogenate, it is expressed relative to protein content.) [Giroix 2006]; 0.00245 µmol/min/mg (in ileum. The reaction velocity is recorded in the presence of D-fructose (1.0 mM) and K+ in heated homogenate, it is expressed relative to protein content.) [Giroix 2006]; 0.02154 µmol/min/mg (in liver. The reaction velocity is recorded in the presence of D-fructose (1.0 mM) and K+ in heated homogenate, it is expressed relative to protein content.) [Giroix 2006]
Function in Rattus norvegicus: metabolism (increased fructose consumption and its subsequent metabolism are implicated in hepatic steatosis, dyslipidemia, obesity, and insulin resistance) [Huard 2017]
Source tissue in Rattus norvegicus: liver [Cori 1951, Phillips 1985, Geigenberger 2004]; muscle [Cori 1951]; ileum (12.4% of the phosphorylation of D-fructose by ileum homogenates is attributable to ketohexokinase) [Giroix 2006]; liver (the phosphorylation of D-fructose by liver homogenates is attributable to ketohexokinase) [Giroix 2006]; semi-purified B and non-B islet cells are investigated. The major fraction of D-fructose phosphorylation by islet cell homogenates (B and non-B) is not attributable to ketohexokinase. [Giroix 2006]; there is no biologically significant amount of ketohexokinase in the parotid gland [Giroix 2006]; pancreas (activity of ketohexokinase in pancreas homogenates. In pancreatic islets ketohexokinase activity is present.) [Giroix 2006]
Variants in Rattus norvegicus: heterologous expression of the enzyme in potato plants, showing elevated activity in leaves and tubers, leads to inhibited rates of photosynthesis, severe growth retardation and abnormal leaf development, phenotype analysis [Geigenberger 2004]
Temperature range in Rattus norvegicus: 70 °C (heat resistant) [Giroix 2006]
Storage in Rattus norvegicus: -20°C, stable for several months [Phillips 1985]
Cloning in Rattus norvegicus: construction of transgenic Solanum tuberosum plants expressing the enzyme under control of the CaMV 35S promotor by Agrobacterium tumefaciens infection system [Geigenberger 2004]; expression in Escherichia coli [Huard 2017]
Names used in Rattus norvegicus: KHK [Geigenberger 2004, Huard 2017]; fructokinase (ketohexokinase) [Giroix 2006]

Protein in Haloarcula vallismortis: studied in [Rangaswamy 1994]
Natural substrates and products in Haloarcula vallismortis: ATP + D-fructose -> ADP + D-fructose 1-phosphate [Rangaswamy 1994]
Substrates and products in Haloarcula vallismortis: ATP + D-fructose -> ADP + D-fructose 1-phosphate (except for ATP, other nucleotides such as UTP, CTP, GTP, or ITP can not act as phosphoryl donors) [Rangaswamy 1994]
Metals and ions in Haloarcula vallismortis: CsCl (the enzyme is maximally active in the presence of 1.2 M KCl. Activity in the presence of RbCl and CsCl is similar to that observed in the presence of KCl) [Rangaswamy 1994]; KCl (the enzyme is maximally active in the presence of 1.2 M KCl. Activity in the presence of RbCl and CsCl is similar to that observed in the presence of KCl) [Rangaswamy 1994]; Mg2+ (most active at a Mg2+ concentration of 1 mM. Mg2+ can not be replaced by Mn2+. ATP/Mg2+ in the ratio of 1:2 forms the actual substrate for ketohexokinase activity) [Rangaswamy 1994]; NaCl (stimulates, yields 50% of the activity observed in equimolar KCl) [Rangaswamy 1994]; RbCl (the enzyme is maximally active in the presence of 1.2 M KCl. Activity in the presence of RbCl and CsCl is similar to that observed in the presence of KCl) [Rangaswamy 1994]
Inhibitors (-) in Haloarcula vallismortis: 4-chloromercuribenzoate [Rangaswamy 1994]; ADP (competitive) [Rangaswamy 1994]; DTNB [Rangaswamy 1994]; LiCl [Rangaswamy 1994]; NH4Cl [Rangaswamy 1994]
Ki in Haloarcula vallismortis: 0.1 mM for ADP (pH 9.0, 37°C) [Rangaswamy 1994]; 0.2 mM for ADP (pH 7.5, 37°C) [Rangaswamy 1994]
KM in Haloarcula vallismortis: 3.3 mM for ATP (pH 9.0, 37°C) [Rangaswamy 1994]; 5 mM for D-fructose (pH 9.0, 37°C) [Rangaswamy 1994]
Molecular weight in Haloarcula vallismortis: 95500 Da (gel filtration) [Rangaswamy 1994]; 100000 Da (sucrose density gradient sedimentation analysis) [Rangaswamy 1994]
pH optimum in Haloarcula vallismortis: 9 (assay at) [Rangaswamy 1994]
pH range in Haloarcula vallismortis: 7.5-10.5 (activity increases about twofold from pH 7.5 to pH 10.5) [Rangaswamy 1994]
Temperature optimum in Haloarcula vallismortis: 37 °C (assay at) [Rangaswamy 1994]
Thermal stability in Haloarcula vallismortis: 25 °C (25°C, 2 h, totally inactivated in 0.1 M KCl/50 mM Tris-HCl (pH 9.0). Stabilizing effect of KCl increases with increasing KCl concentration between 0.1 and 2.5 M (ranging from 30 to 98% of the total). Addition of 50 mM phosphate aids in stabilization of ketohexokinase activity in 0.1 M KCI for about 24 h. Although it is inhibitory for expression of ketohexokinase activity, (NH4)2SO4 stabilizes) [Rangaswamy 1994]; 75 °C (30 min, 5% loss of activity) [Rangaswamy 1994]
Stability in Haloarcula vallismortis: (NH4)2SO4 stabilizes [Rangaswamy 1994]; stabilizing effect of KCl increases with increasing KCl concentration between 0.1 and 2.5 M (ranging from 30 to 98% of the total) [Rangaswamy 1994]
Names used in Haloarcula vallismortis: ATP:D-fructose 1-phosphotransferase [Rangaswamy 1994]

Protein in Mus musculus: studied in [Funari 2005, Diggle 2010]; Khk (P97328) [Al-Jawadi 2020, Hayasaki 2019]
Function in Mus musculus: malfunction (two mouse knockout models are generated: one strain is selectively deficient in peripheral Khk-A, while the second strain lacks activity of both Khk-A and Khk-C. Both homozygous knockout mice are healthy and fertile and display minimal biochemical abnormalities under basal dietary conditions) [Diggle 2010]; metabolism (ketohexokinase-dependent induction by fructose of lipogenic gene expression in small intestine) [Al-Jawadi 2020]; metabolism (fructose metabolism by ketohexokinase increases sodium hydrogen exchanger activity in renal proximal tubular cells via decreased intracellular cAMP level, resulting in increased renal sodium reabsorption and blood pressure in mice) [Hayasaki 2019]
Source tissue in Mus musculus: brain (the expression of ketohexokinase is investigated in coronal sections of the hindbrain containing the cerebellum. There is a lack of general DIG-labeled cells in the molecular layer of the cerebellum, but the Purkinje cell layer, which separates the molecular layer from the granular layer, demonstrated the strongest DIG labeling. DIG-labeled RNA in situ hybridization identifies specific cellular location of ketohexokinase mRNA expression.) [Funari 2005]; small intestine (ketohexokinase-dependent induction by fructose of lipogenic gene expression) [Al-Jawadi 2020]
Names used in Mus musculus: KHK [Funari 2005, Hayasaki 2019]; KHK (expression gene for ketohexokinase) [Funari 2005]; Khk-A [Diggle 2010]; Khk-C [Diggle 2010]; fructokinase [Hayasaki 2019]; ketohexokinase [Hayasaki 2019]

Protein in Felis catus: studied in [Springer 2009]
Source tissue in Felis catus: kidney [Springer 2009]; liver [Springer 2009]; not expressed in lung [Springer 2009]; pancreas [Springer 2009]; small intestine [Springer 2009]; spleen [Springer 2009]; striated muscle cell [Springer 2009]
Subunits in Felis catus: ? * 33000, immunoblot [Springer 2009]
Molecular weight in Felis catus: 33000 Da (? * 33000, immunoblot) [Springer 2009]
Names used in Felis catus: ketohexokinase [Springer 2009]

Protein in Heterocephalus glaber: studied in [Park 2017]
Natural substrates and products in Heterocephalus glaber: ATP + D-fructose -> ADP + D-fructose 1-phosphate (fructose enters glycolytic metabolism after phosphorylation by ketohexokinase and is converted to fructose-1-phosphate. Fructose-driven glycolytic respiration in Heterocephalus glaber tissues avoids feedback inhibition of glycolysis via phosphofructokinase, allowing continued glycolytic flux independent of cellular energy status and supporting viability) [Park 2017]
Substrates and products in Heterocephalus glaber: ATP + D-fructose -> ADP + D-fructose 1-phosphate [Park 2017]
Function in Heterocephalus glaber: metabolism (fructose-driven glycolytic respiration in Heterocephalus glaber tissues avoids feedback inhibition of glycolysis via phosphofructokinase, allowing continued glycolytic flux independent of cellular energy status and supporting viability) [Park 2017]
Source tissue in Heterocephalus glaber: brain [Park 2017]; heart [Park 2017]; liver [Park 2017]
Names used in Heterocephalus glaber: KHK [Park 2017]; Khk-A (less efficient KHK-A isoform) [Park 2017]; Khk-C (fructose selective KHK-C isoform) [Park 2017]

Protein in Saccharomyces cerevisiae: studied in [Raushel 1973]
Natural substrates and products in Saccharomyces cerevisiae: ATP + D-fructose -> ADP + D-fructose 1-phosphate [Raushel 1973]
Substrates and products in Saccharomyces cerevisiae: ATP + 2,5-anhydro-D-glucitol -> ? [Raushel 1973]; ATP + 2,5-anhydro-D-mannitol -> ? [Raushel 1973]; ATP + 2,5-anhydro-D-mannose -> ? [Raushel 1973]
KM in Saccharomyces cerevisiae: 0.31 mM for 2,5-anhydro-D-mannose (25°C, pH 7.5, MgATP2-: 2mM) [Raushel 1973]; 6.3 mM for 2,5-anhydro-D-mannitol (25°C, pH 7.5, MgATP2-2-: 2mM) [Raushel 1973]; 47 mM for 2,5-anhydro-D-glucitol (25°C, pH 7.5, MgATP2-2-: 2mM) [Raushel 1973]

Protein in Sus scrofa: studied in [Steinhauser 2016]
Natural substrates and products in Sus scrofa: ATP + D-fructose -> ADP + D-fructose 1-phosphate [Steinhauser 2016]
Source tissue in Sus scrofa: chorion (ketohexokinase protein is detected in the trophectoderm at day 11 of pregnancy) [Steinhauser 2016]; placenta (expression of ketohexokinase mRNA increases from day 30 to 40 of pregnancy) [Steinhauser 2016]; trophectoderm (ketohexokinase protein is detected at all stages of gestation studied through day 85) [Steinhauser 2016]; uterine endometrium (expression of ketohexokinase mRNA is greater from day 9 through 17 of pregnancy compared to the corresponding days of the estrous cycle. There is an increase in expression of KHK mRNA through day 85, with peaks at days 30 and 85. Ketohexokinase protein is only detectable in GE of the endometrium at day 30 of pregnancy) [Steinhauser 2016]
Names used in Sus scrofa: KHK [Steinhauser 2016]

Protein in Mammalia: studied in [Weiser 1975]
Natural substrates and products in Mammalia: ATP + D-fructose -> ADP + D-fructose 1-phosphate [Weiser 1975]
Source tissue in Mammalia: liver [Weiser 1975]; muscle (of the intestine) [Weiser 1975]
pH optimum in Mammalia: 7.4 (assay at) [Weiser 1975]
Temperature optimum in Mammalia: 37 °C (assay at) [Weiser 1975]

Protein in Haloarcula vallismortis ATCC 34679: studied in [Rangaswamy 1994]
Natural substrates and products in Haloarcula vallismortis ATCC 34679: ATP + D-fructose -> ADP + D-fructose 1-phosphate [Rangaswamy 1994]
Substrates and products in Haloarcula vallismortis ATCC 34679: ATP + D-fructose -> ADP + D-fructose 1-phosphate (except for ATP, other nucleotides such as UTP, CTP, GTP, or ITP can not act as phosphoryl donors) [Rangaswamy 1994]

References:
[Cori 1951] Cori, G.T.; Ochoa, S.; Slein, M.W.; Cori, C.F. The metabolism of fructose in liver. Isolation of fructose-I-phosphate and inorganic pyrophosphate (1951), Biochim. Biophys. Acta, 7, 304-317.
[Hers 1952] Hers, H.G. La fructokinase du foie (1952), Biochim. Biophys. Acta, 8, 416-423.
[Parks 1957] Parks, R.E.; Ben-Gershom, E.; Lardy, H.E. Liver fructokinase (1957), J. Biol. Chem., 227, 231-242.
[Weiser 1975] Weiser, M.M.; Quill, H. Estimation of fructokinase (ketohexokinase) in crude tissue preparations (1975), Methods Enzymol., 41B, 61-63.
[Raushel 1977] Raushel, F.M.; Cleland, W.W. Bovine liver fructokinase: purification and kinetic properties (1977), Biochemistry, 16, 2169-2175.
[Raushel 1973] Raushel, F.M.; Cleland, W.W. The substrate and anomeric specificity of fructokinase (1973), J. Biol. Chem., 248, 8174-8177.
[Phillips 1985] Phillips, M.I.; Davies, D.R. The mechanism of guanosine triphosphate depletion in the liver after a fructose load. The role of fructokinase (1985), Biochem. J., 228, 667-671.
[Geigenberger 2004] Geigenberger, P.; Regierer, B.; Lytovchenko, A.; Leisse, A.; Schauer, N.; Springer, F.; Kossmann, J.; Fernie, A.R. Heterologous expression of a ketohexokinase in potato plants leads to inhibited rates of photosynthesis, severe growth retardation and abnormal leaf development (2004), Planta, 218, 569-578.
[Giroix 2006] Giroix, M.H.; Jijakli, H.; Courtois, P.; Zhang, Y.; Sener, A.; Malaisse, W.J. Fructokinase activity in rat liver, ileum, parotid gland, pancreas, pancreatic islet, B and non-B islet cell homogenates (2006), Int. J. Mol. Med., 17, 517-522.
[Funari 2005] Funari, V.A.; Herrera, V.L.; Freeman, D.; Tolan, D.R. Genes required for fructose metabolism are expressed in Purkinje cells in the cerebellum (2005), Brain Res. Mol. Brain Res., 142, 115-122.
[Springer 2009] Springer, N.; Lindbloom-Hawley, S.; Schermerhorn, T. Tissue expression of ketohexokinase in cats (2009), Res. Vet. Sci., 87, 115-117.
[Diggle 2010] Diggle, C.; Shires, M.; McRae, C.; Crellin, D.; Fisher, J.; Carr, I.; Markham, A.; Hayward, B.; Asipu, A.; Bonthron, D. Both isoforms of ketohexokinase are dispensable for normal growth and development (2010), Physiol. Genomics, 42 A, 235-243.
[Rangaswamy 1994] Rangaswamy, V.; Altekar, W. Ketohexokinase (ATP:D-fructose 1-phosphotransferase) from a halophilic archaebacterium, Haloarcula vallismortis: purification and properties (1994), J. Bacteriol., 176, 5505-5512.
[Steinhauser 2016] Steinhauser, C.B.; Landers, M.; Myatt, L.; Burghardt, R.C.; Vallet, J.L.; Bazer, F.W.; Johnson, G.A. Fructose synthesis and transport at the uterine-placental interface of pigs cell-specific localization of SLC2A5, SLC2A8, and components of the polyol pathway (2016), Biol. Reprod., 95, 108 .
[Huard 2017] Huard, K.; Ahn, K.; Amor, P.; Beebe, D.A.; Borzilleri, K.A.; Chrunyk, B.A.; Coffey, S.B.; Cong, Y.; Conn, E.L.; Culp, J.S.; Dowling, M.S.; Gorgoglione, M.F.; Gutierrez, J.A.; Knafels, J.D.; Lachapelle, E.A.; Pandit, J.; Parris, K.D.; Perez, S.; Pfefferkorn, J.A.; Price, D.A.; Raymer, B.; Ross, T.T.; Shavnya, A. Discovery of fragment-derived small molecules for in vivo inhibition of ketohexokinase (KHK) (2017), J. Med. Chem., 60, 7835-7849 .
[Al-Jawadi 2020] Al-Jawadi, A.; Patel, C.R.; Shiarella, R.J.; Romelus, E.; Auvinen, M.; Guardia, J.; Pearce, S.C.; Kishida, K.; Yu, S.; Gao, N.; Ferraris, R.P. Cell-type-specific, ketohexokinase-dependent induction by fructose of lipogenic gene expression in mouse small intestine (2020), J. Nutr., 150, 1722-1730 .
[Hayasaki 2019] Hayasaki, T.; Ishimoto, T.; Doke, T.; Hirayama, A.; Soga, T.; Furuhashi, K.; Kato, N.; Kosugi, T.; Tsuboi, N.; Lanaspa, M.A.; Johnson, R.J.; Maruyama, S.; Kadomatsu, K. Fructose increases the activity of sodium hydrogen exchanger in renal proximal tubules that is dependent on ketohexokinase (2019), J. Nutr. Biochem., 71, 54-62 .
[Park 2017] Park, T.J.; Reznick, J.; Peterson, B.L.; Blass, G.; Omerbasic, D.; Bennett, N.C.; Kuich, P.H.J.L.; Zasada, C.; Browe, B.M.; Hamann, W.; Applegate, D.T.; Radke, M.H.; Kosten, T.; Lutermann, H.; Gavaghan, V.; Eigenbrod, O.; Begay, V.; Amoroso, V.G.; Govind, V.; Minshall, R.D.; Smith, E.S.J.; Larson, J.; Gotthard, M. Fructose-driven glycolysis supports anoxia resistance in the naked mole-rat (2017), Science, 356, 307-311 .